Relations of Homo sapiens CYP19A1 in Comparative Toxicogenomics Database, through Pathway Commons (part 1 of 2)
This database curates links between chemicals and genes. Its gene-to-gene pairs are inferred by rule, often only because both genes are linked to the same chemical, so the cited papers may not show a direct effect.

CYP19A1 catalyses a step that follows the step catalysed by AKR1C3 [PMID 4370479, 11751016, 16030167, 16054388, 16080194, 19010312 and 2 more]; ALPP [PMID 1495895, 9435150, 11751016, 16024248, 16030167, 16054388 and 5 more]; CGB3 [PMID 9435150, 16024248, 16030167, 16054388, 16569475, 19541795 and 5 more]; CGB5 [PMID 9435150, 16024248, 16030167, 16054388, 16569475, 19541795 and 5 more]; CGB8 [PMID 9435150, 16024248, 16030167, 16054388, 16569475, 19541795 and 5 more]; CYP11B2 [PMID 11751016, 12783697, 16030167, 16054388, 16080194]; CYP17A1 [PMID 2171939, 8076586, 8265607, 8530621, 9211678, 9435150 and 24 more]; CYP3A7 [PMID 9435150, 15985487, 16024248, 16030167, 16054388, 16569475 and 3 more]; FSHB [PMID 9435150, 15070871, 16024248, 16030167, 16054388, 16569475 and 3 more]; GSTA1 [PMID 12568797, 12628686, 16030167, 16033851, 16039845, 16054388 and 4 more]; GSTA3 [PMID 12568797, 12628686, 16030167, 16033851, 16039845, 16054388 and 5 more]; HSD17B1 [PMID 9435150, 16024248, 16030167, 16054388, 16397352, 16569475 and 3 more]; HSD17B2 [PMID 4370479, 9435150, 11940569, 12568797, 12628686, 16024248 and 12 more]; HSD17B3 [PMID 2171939, 2197970, 4370479, 8075637, 8076586, 8547185 and 8 more]; HSD17B4 [PMID 9435150, 16024248, 16030167, 16054388, 16397352, 16569475 and 3 more]; HSD17B7 [PMID 9435150, 16024248, 16030167, 16054388, 16569475, 21259292 and 2 more]; HSD3B1 [PMID 2171939, 2243100, 2770297, 4370479, 8076586, 8265607 and 15 more]; IGF2 [PMID 9435150, 16024248, 16030167, 16054388, 16569475, 21259292 and 3 more]; IL6 [PMID 9435150, 16024248, 16030167, 16054388, 16569475, 21259292 and 2 more]; SHBG [PMID 9435150, 16024248, 16030167, 16054388, 16569475, 16926255 and 3 more]; STS [PMID 9435150, 16024248, 16030167, 16054388, 16397352, 16569475 and 3 more]; TNF [PMID 9435150, 12568797, 12628686, 16024248, 16030167, 16033851 and 8 more].
CYP19A1 catalyses a step that precedes the step catalysed by ABCB1 [PMID 12568797, 15290871, 16030167, 16054388]; ABCC3 [PMID 9435150, 16024248, 16030167, 16054388, 16569475, 21259292 and 4 more]; AKR1C3 [PMID 12568797, 16030167, 16054388, 19010312, 20036328]; CGA [PMID 16949385, 19228890, 19603415, 19883722, 19921479, 21642635 and 3 more]; CGB3 [PMID 12568797, 16030167, 16054388, 16949385, 22429990, 26049154 and 1 more]; CGB5 [PMID 12568797, 16030167, 16054388, 16949385, 22429990, 26049154 and 1 more]; CGB8 [PMID 12568797, 16030167, 16054388, 16949385, 22429990, 26049154 and 1 more]; COMT [PMID 9435150, 16024248, 16030167, 16054388, 16569475, 21259292 and 3 more]; CYP1A1 [PMID 9435150, 10910964, 11186135, 15142886, 15377160, 15507517 and 11 more]; CYP1A2 [PMID 9435150, 10910964, 15961252, 16024248, 16030167, 16054388 and 5 more]; CYP1B1 [PMID 2171939, 8076586, 9435150, 9463332, 10227395, 10910964 and 21 more]; CYP2C19 [PMID 9714305, 12568797, 16030167, 16054388]; CYP3A4 [PMID 2271712, 9047321, 9435150, 9714305, 12401345, 16024248 and 28 more]; CYP3A5 [PMID 16949385, 26239802, 31102695, 34189909]; DHRS11 [PMID 9435150, 16024248, 16030167, 16054388, 16569475, 21259292 and 3 more]; FLG [PMID 9435150, 16024248, 16030167, 16054388, 16569475, 16949385 and 5 more]; FSHB [PMID 9435150, 12568797, 15781295, 16024248, 16030167, 16054388 and 17 more]; HADH [PMID 9435150, 10600649, 16024248, 16030167, 16054388, 16569475 and 3 more]; HSD17B1 [PMID 2171939, 4370479, 8076586, 9435150, 12568797, 12697717 and 9 more]; HSD17B12 [PMID 12568797, 16030167, 16054388, 16166196, 17280614, 17641292]; HSD17B2 [PMID 4370479, 9435150, 11940569, 12568797, 16024248, 16030167 and 5 more]; HSD17B4 [PMID 9435150, 12568797, 16024248, 16030167, 16054388, 16569475 and 3 more]; HSD17B7 [PMID 4370479, 9435150, 12568797, 12829805, 16024248, 16030167 and 5 more]; IGF2 [PMID 12568797, 16030167, 16054388, 24055520]; LHB [PMID 16949385, 17579202, 19440488, 22247282, 24398026, 24451217 and 3 more].
CYP19A1 catalyses a step that precedes the step catalysed by PAEP [PMID 9435150, 16024248, 16030167, 16054388, 16569475, 17649829 and 4 more]; PRL [PMID 6643949, 16949385]; SULT1A1 [PMID 9435150, 11181495, 16024248, 16030167, 16054388, 16517757 and 5 more]; SULT1A3 [PMID 9435150, 11181495, 16024248, 16030167, 16054388, 16569475 and 3 more]; SULT1E1 [PMID 4370479, 9435150, 11301044, 16024248, 16030167, 16054388 and 7 more]; TGFB1 [PMID 12568797, 16030167, 16054388, 18635743]; UGT1A1 [PMID 9435150, 15117964, 15472229, 15593333, 15769885, 16024248 and 13 more]; UGT1A10 [PMID 9435150, 15117964, 15472229, 16024248, 16030167, 16054388 and 4 more]; UGT1A3 [PMID 9435150, 15117964, 15472229, 16024248, 16030167, 16054388 and 5 more]; UGT1A7 [PMID 9435150, 15117964, 15502008, 16024248, 16030167, 16054388 and 4 more]; UGT1A8 [PMID 9435150, 15117964, 15472229, 16024248, 16030167, 16054388 and 5 more]; UGT1A9 [PMID 9435150, 15472229, 16024248, 16030167, 16054388, 16569475 and 3 more]; UGT2B7 [PMID 9435150, 15472229, 16024248, 16030167, 16051636, 16054388 and 5 more].
CYP19A1 changes the state of ACYP1 [PMID 9435150, 16024248, 16030167, 16054388, 16569475, 21259292 and 4 more]; ADORA1 [PMID 9435150, 16024248, 16030167, 16054388, 16569475, 19698761 and 4 more]; AGR2 [PMID 9435150, 16024248, 16030167, 16054388, 16569475, 20531310 and 4 more]; AGT [PMID 9435150, 16024248, 16030167, 16054388, 16569475, 19698761 and 4 more]; AHR [PMID 9435150, 10478797, 12839940, 14580722, 14684609, 15026081 and 26 more]; AICDA [PMID 9435150, 16024248, 16030167, 16054388, 16569475, 19139166 and 4 more]; AKT1 [PMID 9435150, 16024248, 16030167, 16054388, 16569475, 19435893 and 4 more]; APP [PMID 9435150, 12182891, 16024248, 16030167, 16054388, 16569475 and 4 more]; AR [PMID 9435150, 9705896, 12568797, 12676605, 12970580, 14565775 and 27 more]; ARF6 [PMID 9435150, 16024248, 16030167, 16054388, 16569475, 21259292 and 4 more]; ARNT [PMID 9435150, 16024248, 16030167, 16054388, 16569475, 16675542 and 7 more]; ATP4A [PMID 9435150, 16024248, 16030167, 16054388, 16569475, 21259292 and 4 more]; BECN1 [PMID 9435150, 16024248, 16030167, 16054388, 16569475, 21034808 and 4 more]; BID [PMID 9435150, 12574206, 16024248, 16030167, 16054388, 16413991 and 7 more]; BLOC1S1 [PMID 9435150, 16024248, 16030167, 16054388, 16569475, 21259292 and 5 more]; BRCA1 [PMID 9435150, 16024248, 16030167, 16054388, 16417649, 16489025 and 6 more]; BRD8 [PMID 9435150, 16024248, 16030167, 16054388, 16569475, 21259292 and 5 more]; BTRC [PMID 9435150, 16024248, 16030167, 16054388, 16569475, 21259292 and 4 more]; C2CD3 [PMID 9435150, 16024248, 16030167, 16054388, 16569475, 21259292 and 4 more]; CACNA1E [PMID 9435150, 16024248, 16030167, 16054388, 16569475, 21259292 and 4 more]; CACNB3 [PMID 9435150, 16024248, 16030167, 16054388, 16569475, 21259292 and 4 more]; CAD [PMID 9435150, 16024248, 16030167, 16054388, 16569475, 16675542 and 4 more]; CAPN1 [PMID 9435150, 16024248, 16030167, 16054388, 16569475, 21259292 and 4 more]; CARM1 [PMID 9435150, 16024248, 16030167, 16054388, 16569475, 20360387 and 4 more]; CASP3 [PMID 9435150, 15615701, 16024248, 16030167, 16054388, 16569475 and 10 more].
CYP19A1 changes the state of CASP9 [PMID 9435150, 16024248, 16030167, 16054388, 16569475, 21259292 and 4 more]; CATSPERE [PMID 9435150, 16024248, 16030167, 16054388, 16569475, 21259292 and 4 more]; CBX3 [PMID 9435150, 16024248, 16030167, 16054388, 16569475, 21259292 and 4 more]; CCDC158 [PMID 9435150, 16024248, 16030167, 16054388, 16569475, 21259292 and 4 more]; CCDC47 [PMID 9435150, 16024248, 16030167, 16054388, 16569475, 21259292 and 4 more]; CCL2 [PMID 9435150, 10614622, 16024248, 16030167, 16054388, 16569475 and 4 more]; CCN5 [PMID 9435150, 16024248, 16030167, 16054388, 16569475, 21259292 and 4 more]; CCND1 [PMID 9435150, 9705214, 16024248, 16030167, 16054388, 16569475 and 5 more]; CCNE1 [PMID 9435150, 16024248, 16030167, 16054388, 16569475, 21259292 and 4 more]; CCNG2 [PMID 9435150, 16024248, 16030167, 16054388, 16569475, 21259292 and 4 more]; CD58 [PMID 9435150, 16024248, 16030167, 16054388, 16569475, 21259292 and 4 more]; CDC14A [PMID 9435150, 16024248, 16030167, 16054388, 16569475, 21259292 and 4 more]; CDK2 [PMID 9435150, 9705214, 16024248, 16030167, 16054388, 16569475 and 4 more]; CDK4 [PMID 9435150, 9705214, 16024248, 16030167, 16054388, 16569475 and 4 more]; CDKN1A [PMID 9435150, 9705214, 16024248, 16030167, 16054388, 16569475 and 6 more]; CEBPB [PMID 9435150, 16024248, 16030167, 16054388, 16569475, 17395694 and 4 more]; CHD9 [PMID 9435150, 16024248, 16030167, 16054388, 16569475, 21259292 and 4 more]; CHRNA3 [PMID 9435150, 11711029, 16024248, 16030167, 16054388, 16569475 and 4 more]; CHRNA4 [PMID 9435150, 11517245, 16024248, 16030167, 16054388, 16569475 and 4 more]; CHRNB2 [PMID 9435150, 11517245, 16024248, 16030167, 16054388, 16569475 and 4 more]; CHRNB4 [PMID 9435150, 11711029, 16024248, 16030167, 16054388, 16569475 and 4 more]; CNOT1 [PMID 9435150, 16024248, 16030167, 16054388, 16569475, 21259292 and 4 more]; COG3 [PMID 9435150, 16024248, 16030167, 16054388, 16569475, 21259292 and 4 more]; COMT [PMID 9435150, 16024248, 16030167, 16054388, 16569475, 21259292 and 4 more]; CREBBP [PMID 9435150, 16024248, 16030167, 16054388, 16417649, 16569475 and 13 more].
CYP19A1 changes the state of CTNNB1 [PMID 9435150, 16024248, 16030167, 16054388, 16569475, 21259292 and 5 more]; CTSD [PMID 2278856, 7498097, 7909315, 8384872, 8385571, 9435150 and 11 more]; CXCL12 [PMID 9435150, 16024248, 16030167, 16054388, 16569475, 20549624 and 4 more]; CXCL8 [PMID 9435150, 16024248, 16030167, 16054388, 16517565, 16569475 and 7 more]; CYC1 [PMID 9435150, 16024248, 16030167, 16054388, 16569475, 21259292 and 4 more]; CYP1A1 [PMID 9435150, 12568797, 15026081, 15837795, 15964790, 16024248 and 11 more]; CYP1A2 [PMID 12568797, 16030167, 16054388, 27966929]; CYP1B1 [PMID 9435150, 12568797, 16024248, 16030167, 16054388, 16569475 and 8 more]; CYP2A6 [PMID 9435150, 16024248, 16030167, 16054388, 16569475, 17646279 and 4 more]; CYP2C9 [PMID 9435150, 16024248, 16030167, 16054388, 16569475, 21259292 and 4 more]; CYP3A4 [PMID 9047321, 9435150, 12568797, 16024248, 16030167, 16054388 and 6 more]; DEK [PMID 9435150, 16024248, 16030167, 16054388, 16569475, 21259292 and 4 more]; DHRS9 [PMID 9435150, 16024248, 16030167, 16054388, 16569475, 20404318 and 4 more]; DHX30 [PMID 9435150, 16024248, 16030167, 16054388, 16569475, 21259292 and 4 more]; DNAJA3 [PMID 9435150, 16024248, 16030167, 16054388, 16569475, 21259292 and 4 more]; DNAJB11 [PMID 9435150, 16024248, 16030167, 16054388, 16569475, 21259292 and 4 more]; DNMT1 [PMID 9435150, 16024248, 16030167, 16054388, 16569475, 20631324 and 5 more]; DNMT3B [PMID 9435150, 16024248, 16030167, 16054388, 16569475, 21259292 and 4 more]; DYSF [PMID 9435150, 16024248, 16030167, 16054388, 16569475, 21259292 and 4 more]; E2F1 [PMID 9435150, 16024248, 16030167, 16054388, 16569475, 21259292 and 4 more]; EDN1 [PMID 9435150, 16024248, 16030167, 16054388, 16569475, 21259292 and 4 more]; EFHD2 [PMID 9435150, 16024248, 16030167, 16054388, 16569475, 21259292 and 4 more]; EFR3A [PMID 9435150, 16024248, 16030167, 16054388, 16569475, 21259292 and 4 more]; EGFR [PMID 9435150, 16024248, 16030167, 16054388, 16569475, 21259292 and 4 more]; EIF2S1 [PMID 9435150, 16024248, 16030167, 16054388, 16569475, 21259292 and 4 more].
CYP19A1 changes the state of ENAH [PMID 9435150, 16024248, 16030167, 16054388, 16569475, 21259292 and 4 more]; EP300 [PMID 9435150, 16024248, 16030167, 16054388, 16489025, 16569475 and 12 more]; ESR1 [PMID 8858116, 9048584, 9168004, 9391166, 9435150, 9439733 and 212 more]; ESR2 [PMID 8650195, 9435150, 9492041, 10619402, 10964929, 11014220 and 71 more]; ESRRG [PMID 9435150, 16024248, 16030167, 16054388, 16569475, 21259292 and 4 more]; EZH2 [PMID 9435150, 16024248, 16030167, 16054388, 16569475, 21259292 and 4 more]; FAS [PMID 9435150, 16024248, 16030167, 16054388, 16569475, 19139166 and 4 more]; FHL2 [PMID 9435150, 15666801, 16024248, 16030167, 16054388, 16569475 and 4 more]; FLNC [PMID 9435150, 16024248, 16030167, 16054388, 16569475, 21259292 and 4 more]; FLT1 [PMID 9435150, 16024248, 16030167, 16054388, 16569475, 19828145 and 4 more]; FOS [PMID 9435150, 16024248, 16030167, 16054388, 16569475, 17157789 and 4 more]; FOXM1 [PMID 9435150, 16024248, 16030167, 16054388, 16569475, 20208560 and 4 more]; FOXO1 [PMID 9435150, 16024248, 16030167, 16054388, 16569475, 21259292 and 4 more]; FSHB [PMID 15535423, 16318399, 16949385]; G6PC1 [PMID 9435150, 16024248, 16030167, 16054388, 16569475, 21259292 and 4 more]; GH1 [PMID 9435150, 15772906, 16024248, 16030167, 16054388, 16569475 and 4 more]; GIPC1 [PMID 9435150, 16024248, 16030167, 16054388, 16569475, 21259292 and 4 more]; GLUD1 [PMID 9435150, 16024248, 16030167, 16054388, 16569475, 21259292 and 4 more]; GNA12 [PMID 9435150, 16024248, 16030167, 16054388, 16569475, 21259292 and 4 more]; GNAQ [PMID 9435150, 16024248, 16030167, 16054388, 16569475, 21259292 and 7 more]; GNB3 [PMID 9435150, 16024248, 16030167, 16054388, 16569475, 21259292 and 4 more]; GNRH1 [PMID 9435150, 10566683, 16024248, 16030167, 16054388, 16569475 and 4 more]; GPC4 [PMID 9435150, 16024248, 16030167, 16054388, 16569475, 21259292 and 4 more]; GPER1 [PMID 9435150, 16024248, 16030167, 16054388, 16569475, 17088055 and 8 more]; GPS2 [PMID 9435150, 16024248, 16030167, 16054388, 16569475, 19858209 and 4 more].
CYP19A1 changes the state of GREB1 [PMID 9435150, 16024248, 16030167, 16054388, 16569475, 20068169 and 10 more]; GSK3B [PMID 9435150, 16024248, 16030167, 16054388, 16569475, 21259292 and 4 more]; GSN [PMID 9435150, 16024248, 16030167, 16054388, 16569475, 21259292 and 4 more]; H1-3 [PMID 9435150, 16024248, 16030167, 16054388, 16569475, 21259292 and 4 more]; H19 [PMID 9435150, 16024248, 16030167, 16054388, 16569475, 17962382 and 4 more]; HDAC1 [PMID 9435150, 16024248, 16030167, 16054388, 16489025, 16569475 and 5 more]; HELZ2 [PMID 9435150, 16024248, 16030167, 16054388, 16569475, 21259292 and 5 more]; HNF4A [PMID 9435150, 16024248, 16030167, 16054388, 16569475, 21259292 and 4 more]; HOXA10 [PMID 9435150, 15236964, 15890768, 16024248, 16030167, 16054388 and 5 more]; HOXB9 [PMID 9435150, 16024248, 16030167, 16054388, 16569475, 21259292 and 4 more]; HOXC6 [PMID 9435150, 16024248, 16030167, 16054388, 16569475, 21259292 and 4 more]; HR [PMID 9435150, 16024248, 16030167, 16054388, 16569475, 21259292 and 4 more]; HSD11B1 [PMID 9435150, 16024248, 16030167, 16054388, 16569475, 16949385 and 5 more]; HSD17B10 [PMID 9435150, 16024248, 16030167, 16054388, 16569475, 21259292 and 4 more]; HSD17B2 [PMID 9435150, 16024248, 16030167, 16054388, 16569475, 21259292 and 4 more]; HSDL2 [PMID 9435150, 16024248, 16030167, 16054388, 16569475, 21259292 and 4 more]; HSF2 [PMID 9435150, 16024248, 16030167, 16054388, 16569475, 17395694 and 4 more]; HSPA7 [PMID 9435150, 16024248, 16030167, 16054388, 16569475, 21259292 and 4 more]; HSPB1 [PMID 9435150, 11174852, 16024248, 16030167, 16054388, 16569475 and 5 more]; HSPB8 [PMID 9435150, 16024248, 16030167, 16054388, 16569475, 21259292 and 5 more]; HSPH1 [PMID 9435150, 16024248, 16030167, 16054388, 16569475, 21259292 and 4 more]; HTR1A [PMID 9435150, 16024248, 16030167, 16054388, 16569475, 21259292 and 4 more]; IDH3A [PMID 9435150, 16024248, 16030167, 16054388, 16569475, 21259292 and 4 more]; IGF1 [PMID 9435150, 15809018, 16024248, 16030167, 16054388, 16368782 and 8 more]; IGF1R [PMID 9435150, 16024245, 16024248, 16030167, 16054388, 16569475 and 6 more].
CYP19A1 changes the state of IGF2 [PMID 9435150, 16024248, 16030167, 16037384, 16054388, 16569475 and 4 more]; IGFBP1 [PMID 9435150, 16024248, 16030167, 16054388, 16569475, 20085912 and 4 more]; IGFBP2 [PMID 9435150, 15809018, 16024248, 16030167, 16054388, 16569475 and 4 more]; IGFBP3 [PMID 9435150, 15809018, 16024248, 16030167, 16054388, 16368782 and 6 more]; IL11 [PMID 9435150, 16024248, 16030167, 16054388, 16569475, 20074812 and 4 more]; IL12A [PMID 9435150, 16024248, 16030167, 16054388, 16569475, 20130130 and 4 more]; IL12B [PMID 9435150, 16024248, 16030167, 16054388, 16569475, 20130130 and 4 more]; IL1B [PMID 9435150, 16024248, 16030167, 16054388, 16569475, 16934544 and 4 more]; IL1RN [PMID 9435150, 16024248, 16030167, 16054388, 16569475, 16934544 and 4 more]; IL6 [PMID 9435150, 12538720, 15528032, 15983630, 16024248, 16030167 and 12 more]; ILK [PMID 9435150, 16024248, 16030167, 16054388, 16569475, 21259292 and 5 more]; INF2 [PMID 9435150, 16024248, 16030167, 16054388, 16569475, 21259292 and 4 more]; INHBA [PMID 9435150, 16024248, 16030167, 16054388, 16569475, 17636213 and 4 more]; IRS1 [PMID 9435150, 16024248, 16030167, 16054388, 16569475, 19435893 and 4 more]; ITGB3BP [PMID 9435150, 16024248, 16030167, 16054388, 16569475, 21259292 and 4 more]; JMJD1C [PMID 9435150, 16024248, 16030167, 16054388, 16569475, 21259292 and 4 more]; JPT2 [PMID 9435150, 16024248, 16030167, 16054388, 16569475, 21259292 and 4 more]; JUN [PMID 9435150, 16024248, 16030167, 16054388, 16569475, 17088408 and 5 more]; JUND [PMID 9435150, 16024248, 16030167, 16054388, 16569475, 21259292 and 4 more]; KARS1 [PMID 9435150, 16024248, 16030167, 16054388, 16569475, 21259292 and 4 more]; KAT2B [PMID 9435150, 16024248, 16030167, 16054388, 16569475, 21259292 and 4 more]; KAT5 [PMID 9435150, 16024248, 16030167, 16054388, 16569475, 21259292 and 5 more]; KHDRBS2 [PMID 9435150, 16024248, 16030167, 16054388, 16569475, 21259292 and 4 more]; KLK3 [PMID 9435150, 15950459, 16024248, 16030167, 16054388, 16569475 and 4 more]; KLRC1 [PMID 9435150, 16024248, 16030167, 16054388, 16569475, 17962382 and 4 more].
CYP19A1 changes the state of KLRC3 [PMID 9435150, 16024248, 16030167, 16054388, 16569475, 17395694 and 4 more]; KMT2B [PMID 9435150, 16024248, 16030167, 16054388, 16569475, 21259292 and 4 more]; KMT2C [PMID 9435150, 16024248, 16030167, 16054388, 16569475, 21259292 and 6 more]; KMT2D [PMID 9435150, 16024248, 16030167, 16054388, 16569475, 21259292 and 5 more]; KRT19 [PMID 9435150, 16024248, 16030167, 16054388, 16569475, 20160136 and 4 more]; KRT28 [PMID 9435150, 16024248, 16030167, 16054388, 16569475, 21259292 and 4 more]; KRT33B [PMID 9435150, 16024248, 16030167, 16054388, 16569475, 21259292 and 4 more]; L1CAM-AS1 [PMID 9435150, 16024248, 16030167, 16054388, 16569475, 21259292 and 4 more]; LCN2 [PMID 9435150, 16024248, 16030167, 16054388, 16569475, 19698761 and 4 more]; LCOR [PMID 9435150, 16024248, 16030167, 16054388, 16569475, 21259292 and 6 more]; LHB [PMID 909588, 2685008, 3299987, 9435150, 15535423, 15572414 and 12 more]; LHX4 [PMID 9435150, 16024248, 16030167, 16054388, 16569475, 21259292 and 4 more]; LLGL2 [PMID 9435150, 16024248, 16030167, 16054388, 16569475, 17962382 and 4 more]; LMNB2 [PMID 9435150, 16024248, 16030167, 16054388, 16569475, 21259292 and 4 more]; LRRFIP1 [PMID 9435150, 16024248, 16030167, 16054388, 16569475, 21259292 and 4 more]; MAGOH [PMID 9435150, 16024248, 16030167, 16054388, 16569475, 21259292 and 4 more]; MAP4K3 [PMID 9435150, 16024248, 16030167, 16054388, 16569475, 21259292 and 4 more]; MBD2 [PMID 9435150, 16024248, 16030167, 16054388, 16569475, 20631324 and 5 more]; MED1 [PMID 9435150, 15650019, 16024248, 16030167, 16054388, 16569475 and 6 more]; MED25 [PMID 9435150, 16024248, 16030167, 16054388, 16569475, 21259292 and 4 more]; MEN1 [PMID 9435150, 16024248, 16030167, 16054388, 16569475, 21259292 and 4 more]; MGMT [PMID 9435150, 16024248, 16030167, 16054388, 16569475, 21259292 and 4 more]; MIR34B [PMID 9435150, 16024248, 16030167, 16054388, 16569475, 21259292 and 4 more]; MMP1 [PMID 9435150, 16024248, 16030167, 16054388, 16569475, 17157789 and 4 more]; MMP2 [PMID 9435150, 16024248, 16030167, 16054388, 16569475, 21259292 and 4 more].
CYP19A1 changes the state of MMP3 [PMID 9435150, 16009159, 16024248, 16030167, 16054388, 16569475 and 4 more]; MMP7 [PMID 9435150, 16009159, 16024248, 16030167, 16054388, 16569475 and 4 more]; MMP9 [PMID 9435150, 16024248, 16030167, 16054388, 16569475, 20951759 and 4 more]; MT-ATP6 [PMID 9435150, 16024248, 16030167, 16054388, 16569475, 21034808 and 4 more]; MTA1 [PMID 9435150, 16024248, 16030167, 16054388, 16569475, 21259292 and 4 more]; MYC [PMID 9435150, 16024248, 16030167, 16054388, 16569475, 17157789 and 6 more]; MYH10 [PMID 9435150, 16024248, 16030167, 16054388, 16569475, 16901965 and 4 more]; N4BP3 [PMID 9435150, 16024248, 16030167, 16054388, 16569475, 21259292 and 4 more]; NCOA1 [PMID 9435150, 10964929, 12568797, 15236964, 15650019, 16024248 and 21 more]; NCOA2 [PMID 9435150, 10964929, 15084758, 16024248, 16030167, 16054388 and 15 more]; NCOA3 [PMID 9435150, 16024248, 16030167, 16054388, 16569475, 17157789 and 18 more]; NCOA6 [PMID 9435150, 16024248, 16030167, 16054388, 16569475, 21259292 and 6 more]; NCOR1 [PMID 9435150, 16024248, 16030167, 16054388, 16569475, 17157789 and 11 more]; NCOR2 [PMID 9435150, 16024248, 16030167, 16054388, 16569475, 19698761 and 4 more]; NDUFS3 [PMID 9435150, 16024248, 16030167, 16054388, 16569475, 21259292 and 4 more]; NELFB [PMID 9435150, 16024248, 16030167, 16054388, 16569475, 21259292 and 6 more]; NEMF [PMID 9435150, 16024248, 16030167, 16054388, 16569475, 21259292 and 4 more]; NFKB1 [PMID 9435150, 10614622, 16024248, 16030167, 16054388, 16569475 and 4 more]; NFKBIB [PMID 9435150, 16024248, 16030167, 16054388, 16569475, 21259292 and 5 more]; NKD1 [PMID 9435150, 16024248, 16030167, 16054388, 16569475, 17962382 and 4 more]; NMNAT1 [PMID 9435150, 16024248, 16030167, 16054388, 16569475, 21259292 and 4 more]; NOTCH1 [PMID 9435150, 16024248, 16030167, 16054388, 16569475, 19838210 and 4 more]; NR0B1 [PMID 9435150, 16024248, 16030167, 16054388, 16569475, 21259292 and 5 more]; NR0B2 [PMID 9435150, 16024248, 16030167, 16054388, 16569475, 21259292 and 5 more]; NR1I2 [PMID 9435150, 12568797, 15650019, 16024248, 16030167, 16054388 and 9 more].
CYP19A1 changes the state of NR1I3 [PMID 9435150, 16024248, 16030167, 16054388, 16569475, 21259292 and 4 more]; NR3C1 [PMID 9435150, 16024248, 16030167, 16054388, 16569475, 21259292 and 4 more]; NR3C2 [PMID 16949385, 17105867]; NRBF2 [PMID 9435150, 16024248, 16030167, 16054388, 16569475, 21259292 and 4 more]; NRIP1 [PMID 9435150, 12568797, 16024248, 16030167, 16054388, 16569475 and 9 more]; NSD1 [PMID 9435150, 16024248, 16030167, 16054388, 16569475, 21259292 and 5 more]; NTPCR [PMID 9435150, 16024248, 16030167, 16054388, 16569475, 21259292 and 4 more]; P2RX4 [PMID 9435150, 16024248, 16030167, 16054388, 16569475, 21259292 and 4 more]; PABPN1 [PMID 9435150, 16024248, 16030167, 16054388, 16569475, 21259292 and 4 more]; PAK6 [PMID 9435150, 16024248, 16030167, 16054388, 16569475, 21259292 and 5 more]; PAPSS1 [PMID 9435150, 16024248, 16030167, 16054388, 16569475, 21259292 and 4 more]; PARP1 [PMID 9435150, 16024248, 16030167, 16054388, 16569475, 21259292 and 5 more]; PCK1 [PMID 9435150, 16024248, 16030167, 16054388, 16569475, 21259292 and 4 more]; PDGFA [PMID 9435150, 15866426, 16024248, 16030167, 16054388, 16569475 and 4 more]; PDGFB [PMID 9435150, 15866426, 16024248, 16030167, 16054388, 16569475 and 4 more]; PDK3 [PMID 9435150, 16024248, 16030167, 16054388, 16569475, 21259292 and 4 more]; PELP1 [PMID 9435150, 16024248, 16030167, 16054388, 16569475, 21259292 and 6 more]; PGAM4 [PMID 9435150, 16024248, 16030167, 16054388, 16569475, 21259292 and 4 more]; PGR [PMID 7414049, 8812239, 9435150, 16024248, 16030167, 16054388 and 7 more]; PHB2 [PMID 9435150, 16024248, 16030167, 16054388, 16569475, 18997820 and 4 more]; PIAS1 [PMID 9435150, 15666801, 16024248, 16030167, 16054388, 16569475 and 4 more]; PLAT [PMID 3119194, 9435150, 16024248, 16030167, 16054388, 16569475 and 4 more]; PLEKHG3 [PMID 9435150, 16024248, 16030167, 16054388, 16569475, 21259292 and 4 more]; PNRC1 [PMID 9435150, 16024248, 16030167, 16054388, 16569475, 21259292 and 5 more]; PNRC2 [PMID 9435150, 16024248, 16030167, 16054388, 16569475, 21259292 and 4 more].